MNXR204429: reaction in the MetaNetX namespace

Reaction: Chlorophyllide + NADP(+) = Divinyl chlorophyllide a + H(+) + NADPH
Mass and charge balanced.
Compounds:
- Chlorophyllide (MNXM1582136; vmhM:chlphyllide), C35H34MgN4O5, charge 0, SMILES C=CC1=C(C)/C2=C/C3=N/C(=C4\C5=N/C(=C\C6=C(CC)C(C)=C(/C=C/1[N-]2)N6)C(C)=C5C(=O)[C@@H]4C(=O)OC)[C@@H](CCC(=O)[O-])[C@@H]3C.[Mg+2]
- NADP(+) (MNXM5; chebi:58349), C21H25N7O17P3, charge -3, SMILES NC(=O)C1=CC=C[N+]([C@@H]2O[C@H](COP(=O)([O-])OP(=O)([O-])OC[C@H]3O[C@@H](N4C=NC5=C4N=CN=C5N)[C@H](OP(=O)([O-])[O-])[C@@H]3O)[C@@H](O)[C@H]2O)=C1
- Divinyl chlorophyllide a (MNXM1582376; vmhM:dvchlphyllide), C35H32MgN4O5, charge 0, SMILES C=CC1=C2/C=C3\N=C4C(=C3C)C(=O)[C@H](C(=O)OC)/C4=C3/N=C(/C=C4[N-]C(=C\C(=C1C)N2)/C(C=C)=C\4C)[C@@H](C)[C@@H]3CCC(=O)[O-].[Mg+2]
- H(+) (MNXM1; mnx:PROTON), H, charge 1, SMILES [H+]
- NADPH (MNXM738702; chebi:57783), C21H26N7O17P3, charge -4, SMILES NC(=O)C1=CN([C@@H]2O[C@H](COP(=O)([O-])OP(=O)([O-])OC[C@H]3O[C@@H](N4C=NC5=C4N=CN=C5N)[C@H](OP(=O)([O-])[O-])[C@@H]3O)[C@@H](O)[C@H]2O)C=CC1

The same reaction in each source database:
- VMH CHLPHYLLIDEOR: Nicotinamide adenine dinucleotide phosphate - reduced + h + Divinyl chlorophyllide a => Nicotinamide adenine dinucleotide phosphate + Chlorophyllide
